Curated chemical-gene interactions, Comparative Toxicogenomics Database
Organism: Rattus norvegicus

Interactions in context:
- the compound inhibits the reaction [Nitric Oxide Donors results in decreased expression of SFTPA1 mRNA] (PMID 15640287)
- the compound inhibits the reaction [Nitric Oxide results in decreased expression of SFTPA1 mRNA] (PMID 15640287)
- the compound inhibits the reaction [S-Nitroso-N-Acetylpenicillamine results in decreased expression of SFTPA1 mRNA] (PMID 15640287)
- the compound inhibits the reaction [Nitric Oxide Donors results in decreased expression of SFTPB mRNA] (PMID 15640287)
- the compound inhibits the reaction [Nitric Oxide results in decreased expression of SFTPB mRNA] (PMID 15640287)
- the compound inhibits the reaction [S-Nitroso-N-Acetylpenicillamine results in decreased expression of SFTPB mRNA] (PMID 15640287)
- the compound inhibits the reaction [Nitric Oxide Donors results in decreased expression of SFTPC mRNA] (PMID 15640287)
- the compound inhibits the reaction [Nitric Oxide results in decreased expression of SFTPC mRNA] (PMID 15640287)
- the compound inhibits the reaction [S-Nitroso-N-Acetylpenicillamine results in decreased expression of SFTPC mRNA] (PMID 15640287)

Compound: PD 156707 (MeSH C093321)
